MNXR95893: 1 amino 2 propanol kinase

Reaction: R-1-Amino-2-propanol (MNXM149174) + ATP (MNXM3) = (R)-1-aminopropan-2-yl phosphate (MNXM1697) + ADP (MNXM40333)
Not balanced or not checked.

The same reaction in each source database:
- BiGG APPK (1 amino 2 propanol kinase): ADP C10H12N5O10P2 + D-1-Aminopropan-2-ol O-phosphate = ATP C10H12N5O13P3 + R-1-Amino-2-propanol
